Disease: Tick-borne lymphadenopathy
KEGG disease H01397
Also called: Tick-borne lymphadenitis
Category: Bacterial infectious disease

Rickettsia species are arthropod-associated intracellular bacteria and cause diseases in human such as Tick-borne lymphadenopathy, Typhus fever and Spotted fever. Rickettsia slovaca has been isolated from Dermacentor ticks and is the main agent of tick-borne lymphadenopathy (TIBOLA), which is found only in Europe. Its symptoms are generally mild and can be characterized by inoculation eschar on the scalp and cervical lymphadenopathies after a tick bite. Moreover, most of the cases occur during European cool months related to the activity of Dermacentor ticks.

Pathogens:
Rickettsia slovaca

Classification:
Human diseases in ICD-11 classification > 11 Diseases of the circulatory system > Disorders of lymphatic vessels or lymph nodes > BD90  Lymphadenitis
Genome-based classification of infectious diseases > Bacterial infections > Infections caused by alpha proteobacteria

Comment:
Intermediate host: Dermacentor marginatus and Dermacentor reticulatus

Cross-references:
ICD-11: BD90.Y
MeSH: D008199 D008206

References:
Fournier PE et al. Complete genome sequence of Rickettsia slovaca, the agent of tick-borne lymphadenitis. J Bacteriol 194:1612 (2012) doi:10.1128/JB.06625-11
Dobler G and Wolfel R. Typhus and other rickettsioses: emerging infections in Germany. Dtsch Arztebl Int 106:348-54 (2009) doi:10.3238/arztebl.2009.0348
